Utilization of rhamnose

Organism: Bacillus subtilis 168
Source: SubtiWiki functional category

Genes and their functions:
- rhaA (BSU_31180): rhamnose utilization
   product: L-rhamnose isomerase
   EC: 5.3.1.14
   reaction: L-rhamnose = L-rhamnulose [PMID 26712933]
   localization: cytoplasm (according to Swiss-Prot)
- rhaB (BSU_31200): utilization of rhamnose
   product: rhamnulokinase
   EC: 2.7.1.5
   reaction: L-rhamnulose + ATP => L-rhamnulose-1-phosphate + ADP [PMID 26712933]
- rhaEW (BSU_31220): utilizatio of rhamnose and rhamnogalacturonan (pectin)
   product: bifunctional-rhamnulose-phosphate aldolase/L-lactate dehydrogenase
   reaction: rhamnulose-1-phosphate => dihydroxyacetone-phosphate + L-lactate [PMID 24391637]
   cofactors: NAD [PMID 24391637]
- rhaM (BSU_31190): utilization of rhamnose
   product: mutarotase
   reaction: α-L-rhamnose => β-L-rhamnose (according to UniProt)
   localization: cytoplasm (according to Swiss-Prot)
- rhaR (BSU_31210): control of rhamnose utilization
   product: transcriptional regulator (DeoR family)
   effectors: molecular inducer: rhamnulose-1-phosphate [PMID 26712933]

Parent categories: Metabolism > Carbon metabolism > Utilization of specific carbon sources
